Organism: Candida maltosa (Yeast)

Sub-pathway: L-histidine from 5-phospho-alpha-D-ribose 1-diphosphate
Step 7 of 9: Histidinol-phosphate aminotransferase, gene HIS5, UniProt P56099, EC 2.6.1.9
  L-histidinol phosphate + 2-oxoglutarate = 3-(imidazol-4-yl)-2-oxopropyl phosphate + L-glutamate [RHEA:23744]
  Cofactors: pyridoxal 5'-phosphate

Pathway: L-histidine biosynthesis (amino-acid biosynthesis) in Candida maltosa (Yeast).
